A drug

Properties:
- Formula: C27H20ClN3O2
- Exact mass: 453.1244
- Mol weight: 453.92

Efficacy:
- Antineoplastic

Targets:
- BCR-ABL [HSA_VAR:25v1]

Pathways of the targets:
- Ras signaling pathway (hsa04014)
- Neurotrophin signaling pathway (hsa04722)
- Pathways in cancer (hsa05200)

Class:
- Antineoplastic
- DG01918  Tyrosine kinase inhibitor
- DG03161  BCR-ABL inhibitor

This drug is Vodobatinib (USAN).
KEGG drug D11786

Classification:
- Drug groups > Antineoplastic > DG01918  Tyrosine kinase inhibitor > DG03161  BCR-ABL inhibitor
- Target-based classification of drugs > Protein kinases > Non-receptor tyrosine kinases > ABL family > BCR-ABL [HSA_VAR:25v1]

Comment:
- Treatment of chronic myeloid leukemia and neurodegenerative diseases

Cross-references:
- CAS: 1388803-90-4
- PubChem: 405226652
